# Secondary Metabolites: Isoprenoid Biosynthesis (Nonmevalonate Pathway) (SMP0000991, PW000975)

Organism: Escherichia coli
Category: Metabolite Pathway / Metabolic

## Reactions
1. D-Glyceraldehyde 3-phosphate + Hydrogen Ion => Carbon dioxide + 1-Deoxy-D-xylulose 5-phosphate; enzyme: 1-deoxyxylulose-5-phosphate synthase (dxs)
2. Hydrogen Ion + NADPH + 1-Deoxy-D-xylulose 5-phosphate => NADP + 2-C-methyl-D-erythritol 4-phosphate; enzyme: 1-deoxy-D-xylulose 5-phosphate reductoisomerase (dxr); EC 1.1.1.267
3. Cytidine triphosphate + Hydrogen Ion + 2-C-methyl-D-erythritol 4-phosphate => 4-(cytidine 5'-diphospho)-2-C-methyl-D-erythritol + Pyrophosphate; enzyme: 4-diphosphocytidyl-2C-methyl-D-erythritol synthase (ispD); EC 2.7.7.60
4. 4-(cytidine 5'-diphospho)-2-C-methyl-D-erythritol + Adenosine triphosphate => Adenosine diphosphate + Hydrogen Ion + 2-phospho-4-(cytidine 5'-diphospho)-2-C-methyl-D-erythritol; enzyme: 4-diphosphocytidyl-2-C-methylerythritol kinase (ispE); EC 2.7.1.148
5. 2-phospho-4-(cytidine 5'-diphospho)-2-C-methyl-D-erythritol => Cytidine monophosphate + 2-C-Methyl-D-erythritol-2,4-cyclodiphosphate; enzyme: 2C-methyl-D-erythritol 2,4-cyclodiphosphate synthase (ispF); EC 4.6.1.12
6. a reduced flavodoxin + 2-C-Methyl-D-erythritol-2,4-cyclodiphosphate => an oxidized flavodoxin + 1-hydroxy-2-methyl-2-(E)-butenyl 4-diphosphate + Water + Hydrogen Ion; enzyme: 4-hydroxy-3-methylbut-2-en-1-yl diphosphate synthase (ispG); EC 1.17.7.1
7. 1-hydroxy-2-methyl-2-(E)-butenyl 4-diphosphate + Hydrogen Ion + NADPH => Water + NADP + Dimethylallylpyrophosphate; enzyme: 1-hydroxy-2-methyl-2-(E)-butenyl 4-diphosphate reductase (ispH)
8. 1-hydroxy-2-methyl-2-(E)-butenyl 4-diphosphate + Hydrogen Ion + NADPH => Water + NADPH + Isopentenyl pyrophosphate; enzyme: 1-hydroxy-2-methyl-2-(E)-butenyl 4-diphosphate reductase (ispH); EC 1.17.1.2
9. Isopentenyl pyrophosphate <=> Dimethylallylpyrophosphate; enzyme: Isopentenyl-diphosphate Delta-isomerase (idi); EC 5.3.3.2; in Cytosol

## Linked pathways
Secondary Metabolites: Methylerythritol Phosphate and Polyisoprenoid Biosynthesis (SMP0000974) via Isopentenyl pyrophosphate, Dimethylallylpyrophosphate; Glycolysis and Pyruvate Dehydrogenase (SMP0000807) via D-Glyceraldehyde 3-phosphate

## Proteins
2-C-methyl-D-erythritol 4-phosphate cytidylyltransferase (ispD, Q46893); Isopentenyl-diphosphate Delta-isomerase (idi, Q46822); 1-deoxy-D-xylulose 5-phosphate reductoisomerase (dxr, P45568); 1-deoxy-D-xylulose-5-phosphate synthase (dxs, P77488); 4-hydroxy-3-methylbut-2-enyl diphosphate reductase (ispH, P62623); 4-hydroxy-3-methylbut-2-en-1-yl diphosphate synthase (ispG, P62620); 2-C-methyl-D-erythritol 2,4-cyclodiphosphate synthase (ispF, P62617); 4-diphosphocytidyl-2-C-methyl-D-erythritol kinase (ispE, P62615)

## Metabolites
1-Deoxy-D-xylulose 5-phosphate; 1-hydroxy-2-methyl-2-(E)-butenyl 4-diphosphate; 2-C-Methyl-D-erythritol-2,4-cyclodiphosphate; 2-C-methyl-D-erythritol 4-phosphate; 2-phospho-4-(cytidine 5'-diphospho)-2-C-methyl-D-erythritol; 4-(cytidine 5'-diphospho)-2-C-methyl-D-erythritol; Adenosine diphosphate; Adenosine triphosphate; Carbon dioxide; Cytidine monophosphate; Cytidine triphosphate; D-Glyceraldehyde 3-phosphate; Dimethylallylpyrophosphate; Hydrogen Ion; Isopentenyl pyrophosphate; NADP; NADPH; Pyrophosphate; Water; a reduced flavodoxin; an oxidized flavodoxin

## Summary
The biosynthesis of isoprenoids starts with a D-glyceraldehyde 3-phosphate interacting with a hydrogen ion through a 1-deoxyxylulose-5-phosphate synthase resulting in a carbon dioxide and 1-Deoxy-D-xylulose. The latter compound then interacts with a hydrogen ion through a NADPH driven 1-deoxy-D-xylulose 5-phosphate reductoisomerase resulting in a NADP and a 2-C-methyl-D-erythritol 4-phosphate. The latter compound then interacts with a cytidine triphosphate and a hydrogen ion through a 4-diphosphocytidyl-2C-methyl-D-erythritol synthase resulting in a pyrophosphate and a 4-(cytidine 5'-diphospho)-2-C-methyl-D-erythritol. The latter compound is then phosphorylated through an ATP driven 4-diphosphocytidyl-2-C-methylerythritol kinase resulting in a release of an ADP, a hydrogen ion and a 2-phospho-4-(cytidine 5'-diphospho)-2-C-methyl-D-erythritol. The latter compound then interacts with a 2C-methyl-D-erythritol 2,4-cyclodiphosphate synthase resulting in the release of a 2-C-methyl-D-erythritol-2,4-cyclodiphosphate resulting in the release of a cytidine monophosphate and 2-C-methyl-D-erythritol-2,4-cyclodiphosphate. The latter compound then interacts with a reduced flavodoxin through a 1-hydroxy-2-methyl-2-(E)-butenyl 4-diphosphate synthase resulting in the release of a water molecule, a hydrogen ion, an oxidized flavodoxin and a 1-hydroxy-2-methyl-2-(E)-butenyl 4-diphosphate. The compound 1-hydroxy-2-methyl-2-(E)-butenyl 4-diphosphate can interact with an NADPH,a hydrogen ion through a 1-hydroxy-2-methyl-2-(E)-butenyl 4-diphosphate reductase resulting in a NADP, a water molecule and either a Dimethylallylpyrophosphate or a Isopentenyl pyrophosphate. These two last compounds can be are isomers that can be produced through a isopentenyl diphosphate isomerase. Dimethylallylpyrophosphate interacts with the isopentenyl pyrophosphate through a geranyl diphosphate synthase / farnesyl diphosphate synthase resulting in a pyrophosphate and a geranyl--PP. The latter compound interacts with a Isopentenyl pyrophosphate through a geranyl diphosphate synthase / farnesyl diphosphate synthase resulting in the release of a pyrophosphate and a farnesyl pyrophosphate. The latter compound interacts with isopentenyl pyrophosphate either through a undecaprenyl diphosphate synthase resulting in a release of a pyrophosphate and a di-trans,octa-cis-undecaprenyl diphosphate or through a octaprenyl diphosphate synthase resulting in a pyrophosphate and an octaprenyl diphosphate

## References
PMID 22466083, PMID 9482846, PMID 9278503, PMID 16738553, PMID 9707569, PMID 12595740, PMID 10518523, PMID 1427085, PMID 7679718, PMID 7543480, PMID 11786530, PMID 7928962, PMID 10694574